D-alanine metabolism in Homo sapiens
Subsystem of Recon 2, a genome-scale metabolic model of Homo sapiens, version 2.04. It holds 3 reactions and 3 genes.

1. D-Alanine transport to perixosome (DALAxt)
   D-alanine [cytosol] -> D-alanine [peroxisome]

2. D-Alanine Oxidase (x) (DALAOXx), EC 1.4.3.3
   O2 + H2O + D-alanine -> Hydrogen peroxide + pyruvate + Ammonium  (peroxisome)
   Genes: DAO
   Evidence: PMID 9153402

3. pyruvate peroxisomal transport via proton symport (PYRt2p)
   H+ [cytosol] + pyruvate [cytosol] <-> H+ [peroxisome] + pyruvate [peroxisome]
   Genes: (SLC16A1) or (SLC16A7)
   Evidence: PMID 12705896, 12739169, 9786900